Relations of Homo sapiens CCT8L2 in Comparative Toxicogenomics Database, through Pathway Commons

CCT8L2 is affected by Arsenic [PMID 25304211]; atrazine [PMID 22378314]; benzo[a]pyrene [PMID 27901495]; valproic acid [PMID 29154799].